Transport; Inner Membrane in Escherichia coli O111:H- str. 11128
Subsystem of iECO111_1330, a genome-scale metabolic model of Escherichia coli O111:H- str. 11128. It holds 7 reactions and 1 gene.

reaction | equation | compartment | EC | gene rule | PMID
MMETt2pp: S-methylmethionine permease (periplasm) | H+ [periplasm] + S-Methyl-L-methionine [periplasm] → H+ [cytosol] + S-Methyl-L-methionine [cytosol] | several | - | - | -
BUTt2rpp: Butyrate transport via proton symport, reversible (periplasm) | Butyrate (n-C4:0) [periplasm] + H+ [periplasm] ⇌ Butyrate (n-C4:0) [cytosol] + H+ [cytosol] | several | - | - | -
5DGLCNt2rpp: 5-Dehydro-D-gluconate transport via proton symport, reversible (periplasm) | 5-Dehydro-D-gluconate [periplasm] + H+ [periplasm] ⇌ 5-Dehydro-D-gluconate [cytosol] + H+ [cytosol] | several | - | - | -
IDONt2rpp: L-idonate transport via proton symport, reversible (periplasm) | H+ [periplasm] + L-Idonate [periplasm] ⇌ H+ [cytosol] + L-Idonate [cytosol] | several | 3.6.3 | - | -
ALLabcpp: D-allose transport via ABC system (periplasm) | D-Allose [periplasm] + ATP [cytosol] + H2O [cytosol] → ADP [cytosol] + D-Allose [cytosol] + H+ [cytosol] + Phosphate [cytosol] | several | - | - | -
INDOLEt2pp: Indole transport via proton symport, irreversible (periplasm) | H+ [cytosol] + Indole [cytosol] → H+ [periplasm] + Indole [periplasm] | several | - | acrA | -
ACACt2pp: Acetoacetate transport via proton symport  (periplasm) | Acetoacetate [periplasm] + H+ [periplasm] ⇌ Acetoacetate [cytosol] + H+ [cytosol] | several | - | - | -